L-tryptophan biosynthesis in Jannaschia sp. (strain CCS1)

Class: Amino-acid biosynthesis

Sub-pathway: L-tryptophan from chorismate
Step 2 of 5: Anthranilate phosphoribosyltransferase, gene trpD (Jann_1879), UniProt Q28R66, EC 2.4.2.18
  N-(5-phospho-beta-D-ribosyl)anthranilate + diphosphate = 5-phospho-alpha-D-ribose 1-diphosphate + anthranilate [RHEA:11768]
  Cofactors: Mg(2+)
  Function: Catalyzes the transfer of the phosphoribosyl group of 5-phosphorylribose-1-pyrophosphate (PRPP) to anthranilate to yield N-(5'-phosphoribosyl)-anthranilate (PRA).
  Evidence for the pathway: by sequence model
Step 3 of 5: N-(5'-phosphoribosyl)anthranilate isomerase, gene trpF (Jann_3587), UniProt Q28LA8, EC 5.3.1.24
  N-(5-phospho-beta-D-ribosyl)anthranilate = 1-(2-carboxyphenylamino)-1-deoxy-D-ribulose 5-phosphate [RHEA:21540]
  Evidence for the pathway: by sequence model
Step 5 of 5: Tryptophan synthase alpha chain, gene trpA (Jann_3584), UniProt Q28LB1, EC 4.2.1.20
  (1S,2R)-1-C-(indol-3-yl)glycerol 3-phosphate + L-serine = D-glyceraldehyde 3-phosphate + L-tryptophan + H2O [RHEA:10532]
  Function: The alpha subunit is responsible for the aldol cleavage of indoleglycerol phosphate to indole and glyceraldehyde 3-phosphate.
  Evidence for the pathway: by sequence model
Step 5 of 5: Tryptophan synthase beta chain, gene trpB (Jann_3589), UniProt Q28LA6, EC 4.2.1.20
  (1S,2R)-1-C-(indol-3-yl)glycerol 3-phosphate + L-serine = D-glyceraldehyde 3-phosphate + L-tryptophan + H2O [RHEA:10532]
  Cofactors: pyridoxal 5'-phosphate
  Evidence for the pathway: by sequence model
